One subsystem of OptFlux repository model iCyc792, a genome-scale metabolic model of an organism that the file does not name: 1 reaction and 1 gene.
The model file names no subsystems; reactions are grouped by the subsystem or pathway that their identifiers have in BiGG, VMH, KEGG or MetaCyc, so a group may be only a fragment of its pathway.

- Pyruvate + H+ => CO2 + Acetaldehyde in the cytosol. Pyruvate carboxy-lyase (EC 4.1.1.1), encoded by PCC7424_4879.

Subsystem: pyruvate fermentation to ethanol II